kaempferol 7-O-glucoside
Mus musculus, Comparative Toxicogenomics Database, MeSH C524169

Interactions in context:
- kaempferol 7-O-glucoside inhibits the reaction [Lipopolysaccharides results in increased expression of FOS protein] (PMID 29470957)
- kaempferol 7-O-glucoside inhibits the reaction [Lipopolysaccharides results in increased expression of IL1B mRNA] (PMID 29470957)
- kaempferol 7-O-glucoside inhibits the reaction [Lipopolysaccharides results in increased secretion of IL1B protein] (PMID 29470957)
- kaempferol 7-O-glucoside inhibits the reaction [Lipopolysaccharides results in increased expression of IL6 mRNA] (PMID 29470957)
- kaempferol 7-O-glucoside inhibits the reaction [Lipopolysaccharides results in increased secretion of IL6 protein] (PMID 29470957)
- kaempferol 7-O-glucoside inhibits the reaction [Lipopolysaccharides results in increased phosphorylation of JAK1 protein] (PMID 29470957)
- kaempferol 7-O-glucoside inhibits the reaction [Lipopolysaccharides results in increased phosphorylation of JAK2 protein] (PMID 29470957)
- kaempferol 7-O-glucoside inhibits the reaction [Lipopolysaccharides results in increased phosphorylation of MAPK1 protein] (PMID 29470957)
- kaempferol 7-O-glucoside inhibits the reaction [Lipopolysaccharides results in increased phosphorylation of MAPK3 protein] (PMID 29470957)
- kaempferol 7-O-glucoside inhibits the reaction [Lipopolysaccharides results in increased phosphorylation of NFKBIA protein] (PMID 29470957)
- kaempferol 7-O-glucoside inhibits the reaction [Lipopolysaccharides results in increased expression of NOS2 mRNA] (PMID 29470957)
- kaempferol 7-O-glucoside inhibits the reaction [Lipopolysaccharides results in increased expression of NOS2 protein] (PMID 29470957)
- kaempferol 7-O-glucoside inhibits the reaction [Lipopolysaccharides results in increased expression of PTGS2 mRNA] (PMID 29470957)
- kaempferol 7-O-glucoside inhibits the reaction [Lipopolysaccharides results in increased expression of PTGS2 protein] (PMID 29470957)
- kaempferol 7-O-glucoside inhibits the reaction [Lipopolysaccharides affects the localization of RELA protein] (PMID 29470957)
- kaempferol 7-O-glucoside inhibits the reaction [Lipopolysaccharides results in increased phosphorylation of STAT1 protein] (PMID 29470957)
- kaempferol 7-O-glucoside inhibits the reaction [Lipopolysaccharides results in increased phosphorylation of STAT3 protein] (PMID 29470957)
- kaempferol 7-O-glucoside inhibits the reaction [Lipopolysaccharides results in increased expression of TNF mRNA] (PMID 29470957)
- kaempferol 7-O-glucoside inhibits the reaction [Lipopolysaccharides results in increased secretion of TNF protein] (PMID 29470957)

Effects on cell and tissue processes:
- kaempferol 7-O-glucoside inhibits the reaction [Lipopolysaccharides results in increased import into nucleus], in RAW 264.7 Cells (PMID 29470957)
- kaempferol 7-O-glucoside inhibits the reaction [[Lipopolysaccharides results in increased import into nucleus] which affects the localization of RELA protein], in RAW 264.7 Cells (PMID 29470957)
- kaempferol 7-O-glucoside inhibits the reaction [Lipopolysaccharides results in increased nitric oxide biosynthetic process], in Bone Marrow, Macrophages, Cells, Cultured (PMID 29470957)
- kaempferol 7-O-glucoside inhibits the reaction [Lipopolysaccharides results in increased nitric oxide biosynthetic process], in RAW 264.7 Cells (PMID 29470957)
- kaempferol 7-O-glucoside inhibits the reaction [Lipopolysaccharides results in increased prostaglandin biosynthetic process], in Bone Marrow, Macrophages, Cells, Cultured (PMID 29470957)
- kaempferol 7-O-glucoside inhibits the reaction [Lipopolysaccharides results in increased prostaglandin biosynthetic process], in RAW 264.7 Cells (PMID 29470957)
